Peroxynitrite (cpd17155) in ModelSEED biochemistry

formula NO3, charge -1; SMILES O=NO[O-]; InChIKey CMFNMSMUKZHDEY-UHFFFAOYSA-M

Synonyms: [NO(OO)](-); azoperoxoite; oxidoperoxidonitrate(1-)

KEGG C16845; MetaCyc CPD0-1395; ChEBI 25941

Formed in:
- NO + O2- => Peroxynitrite (rxn53095)
Consumed in:
- Peroxynitrite => Nitrate (rxn47994)